MNXR184449: reaction in the MetaNetX namespace

Reaction: indolmycin B + NH4(+) = (2R,4E)-2-amino-5-({[(2S,3R)-2-hydroxy-3-(1H-indol-3-yl)butanamido]methanimidoyl}amino)pent-4-enoate + H(+)
Mass and charge balanced.
Compounds:
- indolmycin B (MNXM1100575; seedM:cpd32948), C18H20N4O4, charge 0, SMILES C[C@H](C1=CNC2=CC=CC=C21)C1OC(N=CCC[C@H]([NH3+])C(=O)[O-])=NC1=O
- NH4(+) (MNXM729302; chebi:28938), H4N, charge 1, SMILES [H][N+]([H])([H])[H]
- (2R,4E)-2-amino-5-({[(2S,3R)-2-hydroxy-3-(1H-indol-3-yl)butanamido]methanimidoyl}amino)pent-4-enoate (MNXM1363707; seedM:cpd35001), C18H23N5O4, charge 0, SMILES C[C@H](C1=CNC2=CC=CC=C21)[C@H](O)C(=O)NC(=N)N=CCC[C@H]([NH3+])C(=O)[O-]
- H(+) (MNXM1; mnx:PROTON), H, charge 1, SMILES [H+]

The same reaction in each source database:
- ModelSEED rxn42151: (2R,4E)-2-amino-5-({[(2S,3R)-2-hydroxy-3-(1H-indol-3-yl)butanamido]methanimidoyl}amino)pent-4-enoate = NH3 + indolmycin B
